Caption: The integrated metabolic pathway shared in 4 and 8 wpi during C. sinensis infection. Beneath each metabolite, green and red represent 4 and 8 wpi compared with the control, respectively. The arrows indicate up and down-regulation of metabolites, respectively. Horizontal lines indicate that the metabolites are not significantly different in this infection stage.
Paper: Perturbations of Metabolomic Profiling of Spleen From Rats Infected With Clonorchis sinensis Determined by LC-MS/MS Method. Xiaoli Zhang, et al. Front Mol Biosci. 2020;7:561641. PMC7574862, F8
Pathway figure: Integrated metabolic pathway shared in 4 and 8 wpi during C
